Pathway figure: Proposed biosynthetic pathway of lobophorin CR4
Paper: Genome Sequencing of Streptomyces olivaceus SCSIO T05 and Activated Production of Lobophorin CR4 via Metabolic Engineering and Genome Mining. Chunyan Zhang, et al. Mar Drugs. 2019 Oct;17(10):593. PMC6835275, Figure 5
